Protein: Camk2b (calcium/calmodulin-dependent protein kinase II beta)
Species: Rattus norvegicus
Database: PhosphoSitePlus regulatory sites
Protein type: EC 2.7.11.17; KINASE; Kinase, protein; Protein kinase, CAMK; Protein kinase, Ser/Thr (non-receptor)
UniProt: P08413

Modified sites with a known effect (16):
- T287 phosphorylation: SMMHRQEtVECLKKF | function: activity, induced; molecular association, regulation; intracellular localization; enzymatic activity, induced; phosphorylation | process: cell growth, inhibited; signaling pathway regulation | protein binding: RPT6 (induced); CAMK2A (induced); ACTN4 (disrupted); CAMK2B (induced); MARCKS (induced); SYN1 (induced) | note: diabetes-type1 and type2-related signaling in brain; phosphorylation  decreased dendritic length | PMID 17144902; 20178748; 21725312; 23490331; 25944910; 9681448
- T320 phosphorylation: NFSVGRQtTAPATMS | function: molecular association, regulation | note: inhibits interaction with F-actin, regulates synaptic plasticity | PMID 26291163
- T321 phosphorylation: FSVGRQTtAPATMST | function: molecular association, regulation | note: inhibits interaction with F-actin, regulates synaptic plasticity | PMID 26291163
- T325 phosphorylation: RQTTAPAtMSTAASG | function: molecular association, regulation | note: inhibits interaction with F-actin, regulates synaptic plasticity | PMID 26291163
- S327 phosphorylation: TTAPATMsTAASGTT | function: molecular association, regulation | note: inhibits interaction with F-actin, regulates synaptic plasticity | PMID 26291163
- T328 phosphorylation: TAPATMStAASGTTM | function: molecular association, regulation | note: inhibits interaction with F-actin, regulates synaptic plasticity | PMID 26291163
- S331 phosphorylation: ATMSTAAsGTTMGLV | function: molecular association, regulation | note: inhibits interaction with F-actin, regulates synaptic plasticity | PMID 26291163
- T333 phosphorylation: MSTAASGtTMGLVEQ | function: molecular association, regulation | note: inhibits interaction with F-actin, regulates synaptic plasticity | PMID 26291163
- T334 phosphorylation: STAASGTtMGLVEQA | function: molecular association, regulation | note: inhibits interaction with F-actin, regulates synaptic plasticity | PMID 26291163
- S343 phosphorylation: GLVEQAKsLLNKKAD | function: molecular association, regulation | note: inhibits interaction with F-actin, regulates synaptic plasticity | PMID 26291163
- S358 phosphorylation: GVKPQTNsTKNSSAI | function: molecular association, regulation | note: inhibits interaction with F-actin, regulates synaptic plasticity | PMID 26291163
- S363 phosphorylation: TNSTKNSsAITSPKG | function: molecular association, regulation | note: inhibits interaction with F-actin, regulates synaptic plasticity | PMID 26291163
- S367 phosphorylation: KNSSAITsPKGSLPP | function: molecular association, regulation | note: inhibits interaction with F-actin, regulates synaptic plasticity | PMID 26291163
- S371 phosphorylation: AITSPKGsLPPAALE | function: molecular association, regulation | process: cytoskeletal reorganization | protein binding: ACTB (disrupted) | note: inhibits interaction with F-actin, regulates synaptic plasticity; Transient phosphorylation promotes oligodendrocyte maturation. | PMID 24866099; 26291163
- T381 phosphorylation: PAALEPQtTVIHNPV | function: molecular association, regulation | note: inhibits interaction with F-actin, regulates synaptic plasticity | PMID 26291163
- T382 phosphorylation: AALEPQTtVIHNPVD | function: molecular association, regulation | note: inhibits interaction with F-actin, regulates synaptic plasticity | PMID 26291163
